MNXR125793: primary alcohol:acceptor oxidoreductase

Reaction: AH2 (MNXM1102421) + an aldehyde (MNXM277) = A (MNXM35) + 1-Alcohol (MNXM730357)
Not balanced or not checked.
EC numbers: 1.1.99.20 (alkan-1-ol dehydrogenase (acceptor))

The same reaction in each source database:
- ModelSEED rxn05884 (primary alcohol:acceptor oxidoreductase; Alkan-1-ol dehydrogenase (acceptor); R00639): 1-Alcohol + A = AH2 + RCHO
